hsa-miR-296-3p
Homo sapiens, DIANA-TarBase

Experimentally supported targets (112):
ADGRV1, ANO6, ASF1B, ATOSA, BMPER, BSCL2, BTF3, C6orf120, C6orf62, CAMK2D, CCSER2, CCT6A, CLTA, CSF1, CSRP1, CTPS1, CTTN, CXCL8, CYB5D1, DAB2, DDX17, DDX27, DSEL, E2F4, EIF4ENIF1,
EPRS1, EZH2, FAT1, FOSL1, FOXO3, GLUL, GOLGA2, H2BC18, H2BC4, HLA-A, HNRNPF, ICE1, KLHL23, KMT2A, LACTB2, LCA5, LGALS1, LMO4, LONP1, LRRC40, LTBP1, MAP1S, MDM2, MLEC, MT-ND2,
MT-ND4, MYO19, NDRG1, NDUFA5, NECTIN4, NFE2L2, NISCH, NUDC, NUP210, PLAT, PLEC, POLR1G, POSTN, POU2F2, PTMA, PTP4A1, PTTG1IP, RABGAP1L, RAD23B, RAD54L2, RETREG3, RICTOR, RP11-247C2.2, RPL15, RPUSD3,
RTL10, RUFY3, RUNX1, SDHB, SEC63, SEMA6D, SERPINB2, SERPINB9, SETDB2, SF3B4, SGCB, SIAH2, SLC22A4, SLC30A10, SLC39A9, SMARCD1, SNX29, SOX9, SPTAN1, SSTR2, TBX15, TMEM131, TPP1, TTYH3, TUBB4B,
UBBP4, UNC5CL, USP45, XPR1, ZNF138, ZNF141, ZNF254, ZNF493, ZNF703, ZNF708, ZNF91, ZNF92
